Proto-oncogene DBL (gene MCF2, UniProt P10911, HMDBP01783); also called DBL-transforming protein, MCF2-transforming protein, Proto-oncogene MCF-2

Organism: Homo sapiens
Location: Isoform 3:Membrane
General function: Involved in protein binding
Specific function: Guanine nucleotide exchange factor (GEF) that modulates the Rho family of GTPases. Promotes the conversion of some member of the Rho family GTPase from the GDP-bound to the GTP-bound form. Isoform 1 exhibits no activity toward RHOA, RAC1 or CDC42. Isoform 2 exhibits decreased GEF activity toward CDC42. Isoform 3 exhibits a weak but significant activity toward RAC1 and CDC42. Isoform 4 exhibits significant activity toward RHOA and CDC42. The truncated DBL oncogene is active toward RHOA, RAC1 and CDC42
Domains: RhoGEF (PF00621)

Associated metabolites:
Guanosine triphosphate; Guanosine diphosphate; Guanosine monophosphate

Gene Ontology:
Component: cell part; intracellular
Function: rho guanyl-nucleotide exchange factor activity; ras guanyl-nucleotide exchange factor activity; small gtpase regulator activity; guanyl-nucleotide exchange factor activity; gtpase regulator activity; nucleoside-triphosphatase regulator activity; enzyme regulator activity
Process: regulation of rho protein signal transduction; regulation of ras protein signal transduction; regulation of biological process; regulation of signal transduction; biological regulation; regulation of small gtpase mediated signal transduction; intracellular signaling pathway; regulation of cell communication; regulation of cellular process; signaling pathway; signaling

References:
PMID 15772651, PMID 3056717, PMID 12445822, PMID 3281159, PMID 2577874, PMID 2065022, PMID 8276860, PMID 15157669, PMID 17000758